Caption: Synthetic pathway for the synthesis of pyrano quinoline derivatives of compounds 1a–d.
Paper: An efficient synthesis of 4H-pyrano quinolinone derivatives catalysed by a versatile organocatalyst tetra-n-butylammonium fluoride and their pharmacological screening. Pratibha Prasad, et al. R Soc Open Sci. 2017 Nov;4(11):170764. PMC5717643, SF1
Pathway figure: Synthetic pathway for the synthesis of pyrano quinoline derivatives of compounds 1a–d
